# molybdate transport system ATP-binding protein
KEGG ortholog K02017
Symbol: modC
EC: 7.3.2.5

[Pathways]
* ABC transporters (map02010)

[Functional classification]
* KEGG Orthology (KO) > Brite Hierarchies > Protein families: signaling and cellular processes > Transporters
* Enzymes > 7. Translocases > 7.3  Catalysing the translocation of inorganic anions and their chelates > 7.3.2  Linked to the hydrolysis of a nucleoside triphosphate > 7.3.2.5  ABC-type molybdate transporter
* Transporters > ABC transporters, prokaryotic type > Mineral and organic ion transporters > Molybdate transporter

[Genes in model organisms]
* Escherichia coli K-12 MG1655: modC
* Mycobacterium tuberculosis H37Rv: modC
* Pseudomonas aeruginosa PAO1: modC
* Synechocystis sp. PCC 6803: sll0739

[Cross-references]
* COG: COG4148
* GO: 0015412
* TC: 3.A.1.8

[References]
* Walkenhorst HM et al. Molecular analysis of the molybdate uptake operon, modABCD, of Escherichia coli and modR, a regulatory gene. Microbiol Res 150:347-61 (1995) PMID:8564363
* Rech S et al. Regulation of the molybdate transport operon, modABCD, of Escherichia coli in response to molybdate availability. J Bacteriol 177:1023-9 (1995) PMID:7860583
